Receptor: Siglecf
Organism: Mus musculus
Protein name: Sialic acid-binding Ig-like lectin 5

Ligands in cell-cell communication lists:
Tff1 (Trefoil factor 1): listed by NicheNet v1; predicted